7-difluoromethyl-5,4'-dimethoxygenistein
Homo sapiens, Comparative Toxicogenomics Database, MeSH C541079

7-difluoromethyl-5,4'-dimethoxygenistein results in decreased expression of mRNA:
- TLR4, VEGFA (PMID 32186776)

7-difluoromethyl-5,4'-dimethoxygenistein results in decreased expression of protein:
- TLR4, VEGFA (PMID 32186776)

7-difluoromethyl-5,4'-dimethoxygenistein results in increased expression of protein:
- NFKBIA (PMID 32186776)

7-difluoromethyl-5,4'-dimethoxygenistein results in decreased phosphorylation of protein:
- RELA (PMID 32186776)

Interactions in context:
- ethyl 6-(N-(2-chloro-4-fluorophenyl)sulfamoyl)cyclohex-1-ene-1-carboxylate promotes the reaction [7-difluoromethyl-5,4'-dimethoxygenistein results in increased expression of NFKBIA protein] (PMID 32186776)
- Lipopolysaccharides inhibits the reaction [7-difluoromethyl-5,4'-dimethoxygenistein results in increased expression of NFKBIA protein] (PMID 32186776)
- ethyl 6-(N-(2-chloro-4-fluorophenyl)sulfamoyl)cyclohex-1-ene-1-carboxylate promotes the reaction [7-difluoromethyl-5,4'-dimethoxygenistein results in decreased phosphorylation of RELA protein] (PMID 32186776)
- Lipopolysaccharides inhibits the reaction [7-difluoromethyl-5,4'-dimethoxygenistein results in decreased phosphorylation of RELA protein] (PMID 32186776)
- ethyl 6-(N-(2-chloro-4-fluorophenyl)sulfamoyl)cyclohex-1-ene-1-carboxylate promotes the reaction [7-difluoromethyl-5,4'-dimethoxygenistein results in decreased expression of VEGFA mRNA] (PMID 32186776)
- ethyl 6-(N-(2-chloro-4-fluorophenyl)sulfamoyl)cyclohex-1-ene-1-carboxylate promotes the reaction [7-difluoromethyl-5,4'-dimethoxygenistein results in decreased expression of VEGFA protein] (PMID 32186776)
- Lipopolysaccharides inhibits the reaction [7-difluoromethyl-5,4'-dimethoxygenistein results in decreased expression of VEGFA mRNA] (PMID 32186776)
- Lipopolysaccharides inhibits the reaction [7-difluoromethyl-5,4'-dimethoxygenistein results in decreased expression of VEGFA protein] (PMID 32186776)

Effects on cell and tissue processes:
- 7-difluoromethyl-5,4'-dimethoxygenistein results in decreased cellular metabolic process, in HL-60 Cells (PMID 32186776)
